HEPARIN-GLUCOSAMINE-3-O-SULFATE (cpd27211) in ModelSEED biochemistry

formula C62H93N4O64R3S4, charge -4; SMILES *[NH2+][C@@H](CO[C@@H]1OC[C@@H](O[C@@H]2O[C@H](CO)[C@H](O)[C@H](O[C@@H]3O[C@H](CO)[C@H](O)[C@H](O[C@@H]4O[C@H](C(=O)[O-])[C@@H](O[C@H]5O[C@H](CO)[C@@H](O[C@H]6O[C@@H](C(=O)[O-])[C@@H](O[C@H]7O[C@H](CO)[C@@H](O[C@H]8O[C@H](C(=O)[O-])[C@@H](O[C@H]9O[C@H](CO)[C@@H](O[C@H]%10O[C@@H](C(=O)[O-])[C@@H](O*)[C@H](OS(=O)(=O)[O-])[C@H]%10O)[C@H](O)[C@H]9[NH3+])[C@H](O)[C@H]8O)[C@H](OS(=O)(=O)[O-])[C@H]7[NH3+])[C@H](OS(=O)(=O)[O-])[C@H]6O)[C@H](OS(=O)(=O)[O-])[C@H]5[NH3+])[C@H](O)[C@H]4O)[C@H]3O)[C@H]2O)[C@H](O)[C@H]1O)C(*)=O

Synonyms: a [heparan sulfate] containing alpha-D-glucosamine 3-sulfate; a [heparan sulfate] containing glucosamine 3-sulfate; a heparin containing glucosamine 3-O-sulfate

MetaCyc HEPARIN-GLUCOSAMINE-3-O-SULFATE

Formed in:
- 3-phosphoadenylylsulfate + HEPARIN-GLUCOSAMINE <=> Adenosine 3-5-bisphosphate + H+ + HEPARIN-GLUCOSAMINE-3-O-SULFATE (rxn17736, EC 2.8.2.30)
- 3-phosphoadenylylsulfate + Heparan-sulfate-L-IdoA-2S <=> Adenosine 3-5-bisphosphate + H+ + HEPARIN-GLUCOSAMINE-3-O-SULFATE (rxn59562)